Il4: innate immunity interactions
Curated in InnateDB. Organism: Mus musculus.

- BCL6 interacts with Il4 (physical association; BCL6 dna, Il4 dna). electrophoretic mobility shift assay, PMID 11374866
- BCL6B interacts with Il4 (physical association; Il4 dna). electrophoretic mobility shift assay, PMID 11374866
- Complex of 3 interactors (physical interaction; Il4 dna). electrophoretic mobility shift assay, PMID 11485737
- Egr1 interacts with Il4 (physical association; Il4 dna). chromatin immunoprecipitation assay, mast cell, bone marrow cell, PMID 21841136
- Elavl1 interacts with Il4 (physical association; Il4 rna). coimmunoprecipitation, T cell, T-cell lymphoma cell, PMID 16982877
- Ezh2 interacts with Il4 (physical association; Il4 dna). chromatin immunoprecipitation assay, T-helper 2 cell, spleen, PMID 21624129
- Gata3 interacts with Il4 (physical association). chromatin immunoprecipitation assay, T cell, spleen, PMID 21131966
- Gata3 interacts with Il4 (physical association; Il4 dna). chromatin immunoprecipitation assays, T-helper 2 cell, PMID 15963784
- Il4 interacts with H3f3a (physical association; Il4 dna). chromatin immunoprecipitation assays, T-helper 2 cell, PMID 15589174
- Il4 interacts with Maf (physical association; Il4 dna). unspecified method, PMID 8674125; chromatin immunoprecipitation assays, T cell, PMID 19553542
- Il4 interacts with Nfatc2 (physical association; Il4 dna). unspecified method, PMID 8674125; unspecified method, PMID 9310836; chromatin immunoprecipitation assays, T cell, PMID 15516924; electrophoretic mobility shift assay, T cell, PMID 15539155; chromatin immunoprecipitation assay, helper T cell, PMID 15684054
- Il4 interacts with Runx3 (physical association; Il4 dna). chromatin immunoprecipitation assays, T-helper 1 cell, PMID 17195845
- Il4 interacts with Stat5a (physical association; Il4 dna). chromatin immunoprecipitation assay, T-helper 2 cell, spleen, PMID 18820682
- Il4 interacts with Stat5b (physical association; Il4 dna). chromatin immunoprecipitation assay, T-helper 2 cell, spleen, PMID 18820682
- Il4 interacts with Stat6 (physical association; Il4 dna). chromatin immunoprecipitation assay, T-helper 2 cell, spleen, PMID 20620946
- Il4 interacts with Tbx21 (physical association; Il4 dna). chromatin immunoprecipitation assays, T-helper 1 cell, PMID 17195845
- Il4 physically interacts with Stat6 (physical interaction; Il4 dna). chromatin immunoprecipitation assays, mast cell, bone marrow, PMID 12244176
- Irf4 interacts with Il4 (physical association; Il4 dna). chromatin immunoprecipitation assays, T-helper 2 cell, PMID 18962896
- Irf4 interacts with Il4 (transcriptional regulation; Il4 dna). chromatin immunoprecipitation assays, T-helper 2 cell, PMID 19592658
- Nfatc1 interacts with Il4 (physical association; Il4 dna). electrophoretic mobility shift assay, T cell, PMID 15539155; chromatin immunoprecipitation assays, T-helper 1 cell, PMID 18962896
- Pcgf2 interacts with Il4 (physical association; Il4 dna). chromatin immunoprecipitation assay, T-helper 2 cell, spleen, PMID 21624129
- RUNX1 interacts with Il4 (physical association; Il4 dna). chromatin immunoprecipitation assays, T-helper 1 cell, PMID 17195845
- STAT6 interacts with Il4 (transcriptional regulation; Il4 dna). electrophoretic mobility shift assay, PMID 9845517